SynGO synapse annotation of Crtac1
GO-CAM causal activity model. Organism: Mus musculus.
Rationale: Figure 1d: STED super-resolution microscopy of double immunofluorescence labeling for LOTUS (CRTAC1) and PSD-95 (DLG4) in cultured hippocampal mouse neurons showed partial co-localization at the postsynaptic density. Using the same techniques, Bassoon (BSN, a presynaptic active zone protein) showed proximate localization to LOTUS but a lower rate of co-localization (than LOTUS with PSD-95).. Experimental description: M&M: "C57BL/6 J mice were purchased from Charles River Co. (Japan, Inc.), and the lotus/crtac1b gene knockout mice (Acc. No. CDB0599K" "Cell culture of hippocampal neurons The hippocampal nerve cell primary culture method was partially modified from the original protocol35. The hippocampus was excised from embryos (E17.5) of WT and LOTUS-KO mice."
Gene products: Crtac1

Annotated activities:
1. activity of Crtac1 [PMID 33658590]
   occurs in: postsynaptic density (part of glutamatergic synapse (part of hippocampal formation)) [PMID 33658590]